# LysR family transcriptional regulator, benzoate and cis,cis-muconate-responsive activator of ben and cat genes
KEGG ortholog K21757
Symbol: benM

[Functional classification]
- KEGG Orthology (KO) > Brite Hierarchies > Protein families: genetic information processing > Transcription factors
- Transcription factors > Prokaryotic type > Helix-turn-helix > LysR family

[Genes in model organisms]
- Pseudomonas aeruginosa PAO1: catR

[Cross-references]
- COG: COG0583

[References]
- Collier LS et al. Regulation of benzoate degradation in Acinetobacter sp. strain ADP1 by BenM, a LysR-type transcriptional activator. J Bacteriol 180:2493-501 (1998) PMID:9573203
- Clark TJ et al. The benPK operon, proposed to play a role in transport, is part of a regulon for benzoate catabolism in Acinetobacter sp. strain ADP1. Microbiology 148:1213-23 (2002) doi:10.1099/00221287-148-4-1213
